ycaC
Escherichia coli K-12 MG1655, RegulonDB 14.5

Location: 944931-945557, reverse strand
Promoter sequences: the transcription start is the capital letter

Genes in order:
1. ycaC (b0897): putative hydrolase YcaC

Transcription units:
- ycaC; activated by BaeR-phosphorylated; repressed by FNR, Nac. Weak evidence.
